SynGO synapse annotation of ced-5
GO-CAM causal activity model. Organism: Caenorhabditis elegans.
Rationale: Confocal microscopy of transgenic C. elegans expressing CED5-GFP indicates the enrichment of CED5 in presynaptic zones of AIY interneurons.. Experimental description: Materials and Methods "Worms were raised on NGM plates at 20°C using OP50 Escherichia coli as a food source"
Gene products: ced-5

Annotated activities:
1. activity of ced-5 [PMID 22451697]
   occurs in: presynapse [PMID 22451697]